OptFlux repository model iAK692: orotate exchange
Organism: an organism that the file does not name
2 reactions.

- orotate [cytosol] => orotate [extra_organism]. Orotatetex, no gene assigned.
Boundary reactions, extra_organism, leaves the system: orotate.